MNXR109122: reaction in the MetaNetX namespace

Reaction: chlorophyllide a + phytyl diphosphate = diphosphate + Mg(2+) + bacteriopheophytin a
Not balanced or not checked.
Compounds:
- chlorophyllide a (MNXM1108183; chebi:16900), C35H34MgN4O5, charge 0, SMILES C=CC1=C2C=C3C(C)=C(CC)C4=[N+]3[Mg-2]35N2C(=C1C)C=C1[C@@H](C)[C@H](CCC(=O)O)C(=[N+]13)C1=C2C(=C(C)C(=C4)N25)C(=O)[C@@H]1C(=O)OC
- phytyl diphosphate (MNXM741281; chebi:75434), C20H39O7P2, charge -3, SMILES C/C(=C\COP(=O)([O-])OP(=O)([O-])[O-])CCC[C@H](C)CCC[C@H](C)CCCC(C)C
- diphosphate (MNXM11; chebi:33019), HO7P2, charge -3, SMILES [H]OP(=O)([O-])OP(=O)([O-])[O-]
- Mg(2+) (MNXM653; chebi:18420), Mg, charge 2, SMILES [Mg+2]
- bacteriopheophytin a (MNXM736040; chebi:41213), C55H76N4O6, charge 0, SMILES CC[C@H]1/C2=C/C3=C(C)C4=C(N3)/C(=C3\N=C(/C=C5\N/C(=C\C(=N2)[C@@H]1C)C(C(C)=O)=C5C)[C@@H](C)[C@@H]3CCC(=O)OC/C=C(\C)CCC[C@H](C)CCC[C@H](C)CCCC(C)C)[C@@H](C(=O)OC)C4=O

The same reaction in each source database:
- KEGG R04795: Phytyl diphosphate + Chlorophyllide <=> Bacteriopheophytin + Magnesium cation + Diphosphate
